Pathway figure: Schematic model of Freud-1/Aki1 functioning as a PDK1/Akt scaffold in EGF signaling
Paper: Freud-1/Aki1, a Novel PDK1-Interacting Protein, Functions as a Scaffold To Activate the PDK1/Akt Pathway in Epidermal Growth Factor Signaling . Akito Nakamura, et al. Mol Cell Biol. 2008 Oct;28(19):5996-6009. PMC2546995, F7

Caption: Schematic model of Freud-1/Aki1 functioning as a PDK1/Akt scaffold in EGF signaling. See the Discussion for further details.
